Pathway figure: Mapping Protein Interactions between Dengue Virus and Its Human and Insect Hosts
Paper: Mapping Protein Interactions between Dengue Virus and Its Human and Insect Hosts. Janet M. Doolittle, et al. PLoS Negl Trop Dis. 2011 Feb;5(2):e954. PMC3039688, F7
Text mining of the figure suggests these Homo sapiens genes: IFNG, IFNAR1, IFNAR2, IFNGR1, IFNGR2, JAK2, JAK1, TYK2, STAT1, STAT2, IRF9, IFNB1, SOCS1, SOCS2, SOCS5, SOCS3, SOCS6, PTPN6, PTPRC, STAT3, PTPN2

Caption: (A) Interferon signaling pathway. IFNA and IFNG bind to their respective receptors and cause the activation of Jak family tyrosine kinases. This activats of STAT proteins, which form hetero- or homodimers and induce the expression of IFN response genes. SOCS proteins negatively regulate JAK1 and PTP proteins negatively regulate JAK1 and STAT1. NS4B can reduce the phosphorylation of STAT1. (B) Predicted interactions between DENV proteins and members of the IFN-induced JAK-STAT pathway.
